# Cefazolin
KEGG drug group DG00550

[Class]
Antibacterial
DG01710  beta-Lactam antibiotic
DG01714  Cephalosporin skeleton group
DG01488  Cephem
DG01774  First-generation cephalosporin

[Members]
D02299  Cefazolin (USP)
D00905  Cefazolin sodium (JP19/USP)  <JP/US>
D02226  Cefazolin sodium hydrate (JP19)  <JP>

[Comment]
ATC code: J01DB04
